Ortholog: extended synaptotagmin
KEGG ortholog K28063
Symbol: ESYT, TCB, SYT

[Functional classification]
- KEGG Orthology (KO) > Brite Hierarchies > Protein families: genetic information processing > Membrane trafficking
- Membrane trafficking > Exocytosis > Calcium ion-dependent exocytosis > Synaptotagmins

[Genes in model organisms]
- Homo sapiens (human): ESYT1, ESYT2, ESYT3
- Mus musculus (house mouse): Esyt1, Esyt3, Esyt2
- Drosophila melanogaster (fruit fly): Esyt2
- Caenorhabditis elegans (nematode): esyt-2
- Saccharomyces cerevisiae (budding yeast): TCB3, TCB2, TCB1
- Arabidopsis thaliana (thale cress): NTMC2T2.1, SYTB, NTMC2T5.1, SYTA, NTMC2T5.2, AT3G60950, AT3G61030, NTMC2T4, SYTC, SYTD
- Rattus norvegicus (rat): Esyt1, Esyt2, Esyt3
- Danio rerio (zebrafish): esyt2b, esyt3, esyt2a, esyt1b
- Schizosaccharomyces pombe (fission yeast): tcb1, tcb2, tcb3
- Oryza sativa japonica (Japanese rice): 107275939, 4327448, 4329259, 4331237, 4337191, 4341880, 4342997, 4345217, 4347715, 9268561

[Cross-references]
- COG: COG5038
- GO: 0005544
- TC: 9.A.57.1

[References]
- Min SW et al. E-Syts, a family of membranous Ca2+-sensor proteins with multiple C2 domains. Proc Natl Acad Sci U S A 104:3823-8 (2007) doi:10.1073/pnas.0611725104
- Giordano F et al. PI(4,5)P(2)-dependent and Ca(2+)-regulated ER-PM interactions mediated by the extended synaptotagmins. Cell 153:1494-509 (2013) doi:10.1016/j.cell.2013.05.026
- Schulz TA and Creutz CE. The tricalbin C2 domains: lipid-binding properties of a novel, synaptotagmin-like yeast protein family. Biochemistry 43:3987-95 (2004) doi:10.1021/bi036082w
- Smith M et al. ER-plasma membrane contact sites deliver ER lipids and proteins for rapid cell surface expansion. J Cell Biol 223:276982 (2024) doi:10.1083/jcb.202308137
- Ruiz-Lopez N et al. Synaptotagmins at the endoplasmic reticulum-plasma membrane contact sites maintain diacylglycerol homeostasis during abiotic stress. Plant Cell 33:2431-2453 (2021) doi:10.1093/plcell/koab122
